4-hydroxybenzoate geranyltransferase
KEGG ortholog K13565
Symbol: LEPGT
EC: 2.5.1.93

[Reactions catalysed]
4-Hydroxybenzoate + Geranyl diphosphate <=> Geranyl-hydroxybenzoate + Diphosphate (R09040)

[Pathways]
Ubiquinone and other terpenoid-quinone biosynthesis (map00130)
Biosynthesis of secondary metabolites (map01110)
